Reaction: H(+) (MNXM1) + NADPH (MNXM738702) + 4alpha-methyl ergosta-8,14,25(27)-trienol (MNXM819378) = NADP(+) (MNXM5) + 4alpha-methyl ergosta-8,25(27)-dienol (MNXM819361)
Mass and charge balanced.

The same reaction in each source database:
- MetaCyc: 4alpha-methyl ergosta-8,25(27)-dienol + NADP+ <= 4alpha-methyl ergosta-8,14,25(27)-trienol + NADPH + H+

Names: Delta(14)-sterol reductase
EC numbers: 1.3.1.70 (Delta(14)-sterol reductase)
Source identifiers: MetaCyc RXN-20446
MetaNetX MNXR164818
